LSM14B (LSM14B, SCD6 homolog B (S. cerevisiae))
Signalling relations curated in SPIKE. Organism: Homo sapiens.

Interacts with: HSPB3 (Y2H) [PMID 16169070, 17145710]